Ahsp (MGI:MGI:2158492)
Organism: Mus musculus
Type: Gene Ontology causal activity model

Annotated activities:
- Ahsp acts causally upstream of or within protein folding [PMID 12066189]
- Ahsp acts causally upstream of or within protein stabilization [PMID 12066189]
- Ahsp acts causally upstream of or within erythrocyte differentiation [PMID 12066189]
Other statements:
- Ahsp (located in cytoplasm) [PMID 12066189]